ELOVL2-AS1 (Homo sapiens): relations recorded in Comparative Toxicogenomics Database

ELOVL2-AS1 is affected by 17beta-hydroxy-5alpha-androstan-3-one [PMID 29581250]; aflatoxin B1 [PMID 30157460]; benzo[a]pyrene [PMID 30157460]; benzo[e]pyrene [PMID 30157460]; methapyrilene [PMID 30157460]; valproic acid [PMID 28001369].